Pathway figure: BPIFB3 interacts with ARFGAP1 and TMED9 to regulate non-canonical autophagy and RNA virus infection
Paper: BPIFB3 interacts with ARFGAP1 and TMED9 to regulate non-canonical autophagy and RNA virus infection. Azia S. Evans, et al. J Cell Sci. 2021 Mar 1;134(5):jcs251835. PMC7929927, F8
Text mining of the figure suggests these Homo sapiens genes: BPIFB3, ARFGAP1, TMED9

Caption: Proposed model of BPIFB3–ARFGAP1/TMED9 autophagy control. Given that BPIFB3 is predicted to be a lipid transfer protein, we propose a model where BPIFB3 functions to traffic lipids from the ER, which serves as a major site for cellular lipid synthesis, to the Golgi. We propose that ARFGAP1 and TMED9 serve as key regulators of this pathway based on their interaction with BPIFB3 and role in regulating BPIFB3 depletion dependent autophagy. When BPIFB3 expression is reduced, either by RNAi treatment or the undetermined cellular mechanisms used to regulate its expression, lipid trafficking is disrupted, which specifically increases the level of autophagy and vesicle trafficking out of the ER. Created with BioRender.com.
